trans-keto-1-trehalose-monomyclolate (cpd16984) in ModelSEED biochemistry

formula C98H188O14, charge 0, mass 1588.0

Formed in:
- H2O + trans-keto-1-trehalose-monomyclolate-phosphate <=> Phosphate + H+ + trans-keto-1-trehalose-monomyclolate (rxn13553)
Consumed in:
- alpha1-trehalose-monomyclolate + trans-keto-1-trehalose-monomyclolate <=> TRHL + trehalose-dimycolate--alpha-mycolate--methoxymycolate-tdm4 (rxn13536)